Organism: Homo sapiens
Source: CollecTRI2
Regulator class: DNA-binding transcription factor
Content: signed links from curated resources and from text mining of abstracts (ExTRI2); counts in brackets are statements of an increase or a decrease

Activated targets (11):
- ALB (albumin): ExTRI2, TRRUST (2 up, 0 down); PMID 8617210
- BIK (BCL2 interacting killer): ExTRI2; PMID 21063407, 19219069
- CYP3A4 (cytochrome P450 family 3 subfamily A member 4): ExTRI2; PMID 37403641
- ERN1 (endoplasmic reticulum to nucleus signaling 1): ExTRI2; PMID 27721177
- GCLC (glutamate-cysteine ligase catalytic subunit): ExTRI2; PMID 37627557
- GCLM (glutamate-cysteine ligase modifier subunit): ExTRI2; PMID 37627557
- GSR (glutathione-disulfide reductase): ExTRI2; PMID 37627557
- LMO2 (LIM domain only 2): ExTRI2, GEREDB (2 up, 0 down); PMID 12609830
- MAPK8 (mitogen-activated protein kinase 8): ExTRI2 (2 up, 0 down); PMID 27721177
- MYLK (myosin light chain kinase): ExTRI2 (3 up, 0 down); PMID 14702338
- TSHB (thyroid stimulating hormone subunit beta): ExTRI2 (3 up, 0 down); PMID 1916262, 21129973, 11081194

Repressed targets (2):
- BCL2 (BCL2 apoptosis regulator): ExTRI2; PMID 27721177
- PENK (proenkephalin): ExTRI2 (1 up, 1 down); PMID 24147051

Targets with no sign in the literature, given a positive sign by the database's default rules (16):
- ACTA1 (actin alpha 1, skeletal muscle): TFactS
- AGTRAP (angiotensin II receptor associated protein): ExTRI2; PMID 33997368
- AQP2 (aquaporin 2): ExTRI2; PMID 19805330
- AQP4 (aquaporin 4): ExTRI2; PMID 19805330
- AVPR2 (arginine vasopressin receptor 2): ExTRI2; PMID 19805330
- CHRNB1 (cholinergic receptor nicotinic beta 1 subunit): TFactS
- CREM (cAMP responsive element modulator): ExTRI2; PMID 10799536
- CSF2RB (colony stimulating factor 2 receptor subunit beta): ExTRI2; PMID 15665112
- CYP21A2 (cytochrome P450 family 21 subfamily A member 2): ExTRI2; PMID 20603121
- DBP (D-box binding PAR bZIP transcription factor): TRRUST; PMID 8617210
- MYH6 (myosin heavy chain 6): TFactS
- MYH7 (myosin heavy chain 7): TFactS
- NPPB (natriuretic peptide B): TRRUST, SIGNOR; PMID 15837525
- PER2 (period circadian regulator 2): ExTRI2; PMID 23496259
- SCNN1A (sodium channel epithelial 1 subunit alpha): ExTRI2; PMID 19805330
- TAGLN (transgelin): ExTRI2; PMID 14702338

Regulator: TEF (TEF transcription factor, PAR bZIP family member)
